A biochemical reaction

[Equation]
Pelargonidin 3-O-glucoside + Caffeoyl-CoA <=> Pelargonidin 3-O-(6-caffeoyl-beta-D-glucoside) + CoA

[Compounds]
  CoA (C00010, C21H36N7O16P3S)
  Caffeoyl-CoA (C00323, C30H42N7O19P3S)
  Pelargonidin 3-O-glucoside (C12137, C21H21O10)
  Pelargonidin 3-O-(6-caffeoyl-beta-D-glucoside) (C16297, C30H27O13)

[Substrate-product pairs]
  CoA / Caffeoyl-CoA (RC00004)
  Pelargonidin 3-O-glucoside / Pelargonidin 3-O-(6-caffeoyl-beta-D-glucoside) (RC00041)

[Pathways]
  Anthocyanin biosynthesis (map00942)
  Biosynthesis of secondary metabolites (map01110)

This reaction is caffeoyl-CoA:pelargonidin-3-O-glucoside 6''-O-acyltransferase.
KEGG reaction R07873

[Enzymes]
  anthocyanidin 3-O-glucoside 6''-O-acyltransferase (EC 2.3.1.215)

[Orthologs]
  anthocyanidin 3-O-glucoside 6''-O-acyltransferase (K21383)
